cytidine(34) in tRNA(Ile2) (cpd42038) in ModelSEED biochemistry

Consumed in:
- H2O + ATP + Agmatine + cytidine(34) in tRNA(Ile2) <=> 2 Phosphate + AMP + 2 H+ + 2-agmatinylcytidine(34) in tRNA(Ile2) (rxn51758)
- ATP + L-Lysine + cytidine(34) in tRNA(Ile2) <=> PPi + AMP + H+ + lysidine(34) in tRNA(Ile2) (rxn51784)